Pathway figure: Internal Mammary Artery and its Resilience to Atherogenesis: Shifting from Risk to Resistance to Address Unmet Needs
Paper: The Internal Mammary Artery and its Resilience to Atherogenesis: Shifting from Risk to Resistance to Address Unmet Needs. Simon Kraler, et al. Arterioscler Thromb Vasc Biol. ;41(8):2237-2251. PMC8299999, F5
Possible Homo sapiens genes, matched automatically to the figure's text: HADHA, PLAT, TF, TFPI, DDX4, NOS3, ENO4

Caption: Atheroprotective features of the IMA. The intimal layer of the IMA is characterized by few fenestrations and low intercellular permeability. Interestingly, intimal hyperplasia is almost absent in the IMA even in patients with progressive atherosclerotic disease. Enhanced eNOS expression contributes to the accentuated NO release upon exposure to calcium-ionophore. Note that the age-dependent decrease in the telomeric length is lower in intimal tissue of the IMA compared to the iliac artery. Anatomically, the IMA is characterized by well-defined IEL which is rich in heparan-sulfate. The tunica media of the IMA is abundant in elastic fibers which VSMCs are embedded in. Interestingly, these cells show low TF and tPA expression and display a remarkable resistance to migration and proliferation, even if exposed to growth factors or pulsatile stress. In stark contrast to vessels with high propensity to develop atheroma, the tunica externa of the IMA is almost devoid of vasa vasorum. Abbreviations: eNOS, endothelial nitric oxide synthase; IEL, internal elastic lamina; IMA, internal mammary artery; NO, nitric oxide; TF, tissue factor; TFPI, tissue factor pathway inhibitor; tPA, tissue-type plasminogen activator.
